tributyl citrate
Danio rerio, Comparative Toxicogenomics Database, MeSH C039783

Effects on cell and tissue processes:
- [1-Methyl-4-phenyl-1,2,3,6-tetrahydropyridine affects carboxylic acid metabolic process] which results in increased abundance of tributyl citrate, in Embryo, Nonmammalian (PMID 38925209)
- nicotinamide-beta-riboside inhibits the reaction [[1-Methyl-4-phenyl-1,2,3,6-tetrahydropyridine affects carboxylic acid metabolic process] which results in increased abundance of tributyl citrate], in Embryo, Nonmammalian (PMID 38925209)
